SLC37A2 (Homo sapiens): relations recorded in Comparative Toxicogenomics Database
Pathway Commons computed the links between genes from records about chemicals. Many just mean that two genes share a chemical or a treatment in the cited papers.

SLC37A2 is affected by 2,3,7,8-tetrachlorodibenzodioxine [PMID 20106945, 21632981, 26159488]; 4,4'-sulfonyldiphenol [PMID 27685785]; Arsenic [PMID 32525701]; CGP 52608 [PMID 28238834]; Lactic Acid [PMID 30851411]; Nicotine [PMID 23825647]; O-methyleugenol [PMID 32234424]; aflatoxin B1 [PMID 32234424]; aristolochic acid A [PMID 33212167]; benzo[a]pyrene [PMID 19770486, 20106945, 27901495, 30157460, 32234424]; butanal [PMID 26079696]; cadmium atom [PMID 35301059]; copper(II) sulfate [PMID 19549813]; diallyl trisulfide [PMID 34995734]; hydrogen peroxide [PMID 20044591]; nickel atom [PMID 23195993]; pentanal [PMID 26079696]; perfluorononanoic acid [PMID 32588087]; perfluorooctane-1-sulfonic acid [PMID 36864359, 37528559]; phenobarbital [PMID 19084549]; progesterone [PMID 21540246]; quercetin [PMID 21632981]; urethane [PMID 28818685]; valproic acid [PMID 25979313]; zidovudine [PMID 24292225].
SLC37A2 is in a complex with RORA.